Organism: Homo sapiens
Assembly: Heterotetramer

Components:
1. IGHE (Immunoglobulin heavy constant epsilon, UniProt P01854), 2 copies
2. UniProt P0CG05, 2 copies

Reactome: R-HSA-1591211
Evidence: biological system reconstruction evidence based on inference from background scientific knowledge used in manual assertion (ECO:0005547)
References: PMID 20176268

Complex: IgE - Ig lambda 2 immunoglobulin complex, constant regions
Complex Portal accession: CPX-6971
Also called: IgA antibody complex

Membrane-bound or secreted glycoprotein produced by B lymphocytes. In the recognition phase of humoral immunity, the membrane-bound immunoglobulins serve as receptors which, upon binding of a specific antigen, trigger the clonal expansion and differentiation of B lymphocytes into immunoglobulin-secreting plasma cells. Secreted immunoglobulins (also known as antibodies) mediate the effector phase of humoral immunity, which results in the elimination of bound antigens. IgE is associated with hypersensitivity, allergies and a response to parasitic worms. Binds with extremely high affinity to FcERI/MS4A2 (Q01362) which is expressed on mast cells, basophils, Langerhans cells and eosinophils, up-regulating the FceR on these cells.

Properties: Immunoglobulins consist of two heavy (H) and two light (L) chain subunits. All subunits both contain extracellular constant and variable domains; the variable domains are omitted from this entry as they are unique to each B cell. The antigen binding site is formed by three regions of sequence variability (the complementarity determining regions, or CDRs) of one heavy chain pairing with the three CDRs of its associated light chain. The variable domains are assembled by a process called V-(D)-J rearrangement and can then be subjected to somatic hypermutations which, after exposure to antigen and selection, allow affinity maturation for a particular antigen. Thus, each immunoglobulin has two antigen binding sites with remarkable affinity for a specific antigen.

Gene Ontology: plasma membrane (GO:0005886); adaptive immune response (GO:0002250); antigen binding (GO:0003823); immunoglobulin receptor binding (GO:0034987); B cell receptor signaling pathway (GO:0050853); extracellular space (GO:0005615); IgE immunoglobulin complex (GO:0071742)